A compound

Properties
* Formula: C16H35NO2
* Exact mass: 273.2668
* Mol weight: 273.4546

Classification
* Lipids > SP  Sphingolipids > SP01 Sphingoid bases > SP0104 Sphingoid base homologs and variants

This compound is Hexadecasphinganine.
KEGG compound C13915

Cross-references
* PubChem: 854159
* ChEBI: 71050
* LIPIDMAPS: LMSP01040001
* 3DMET: B04610
* NIKKAJI: J2.309.554H
